Pathway figure: The CaSR-nuclear PTHrP pathway
Paper: Calcium-Sensing Receptor in Breast Physiology and Cancer. Wonnam Kim, et al. Front Physiol. 2016;7:440. PMC5043011, F2
Automatic matches of the figure's words to Homo sapiens gene names (unchecked): CASR, AIFM1, PTHLH

Caption: The CaSR-nuclear PTHrP pathway. CaSR activation in breast cancer cells, stimulates PTHrP production through increased intracellular cAMP levels and also promotes the proliferation and inhibits cell death in high extracellular calcium concentrations. The effects of the CaSR on tumor cell growth appear to be mediated by nuclear actions of PTHrP that decrease expression of the cell cycle inhibitor p27kip1 and that prevent nuclear accumulation of apoptosis-inducing factor (AIF) which activates apoptotic cell death.
